Activation of endothelial cells with their respective interactions with immune cells, molecules and factors during sepsis
Immunothrombosis in Sepsis: Cellular Crosstalk, Molecular Triggers, and Therapeutic Opportunities—A Review. Addis Aklilu, et al. Int J Mol Sci. 2025 Jul;26(13). PMC12249991, F4

Activation of endothelial cells with their respective interactions with immune cells, molecules and factors during sepsis. ECs can be activated by PAMPs and cytokines through TLR and cytokine receptors, respectively. This activates the transcription factor NF-kB for higher expression of proinflammatory cytokines. The activated ECs also express von Willebrand factor for platelet binding, together with ICAM-1, VCAM-1, E-selectin and P-selectin for leukocyte recruitment and binding. The recruited immune cells will secrete proteases and ROS to increase endothelial permeability and induce EC apoptosis. The apoptotic ECs will also secrete ROS, which can elevate procoagulant TF expression and diminish anticoagulant TM and TFPI expressions. Together with the activated platelets, the thrombus formation is facilitated. PAMPs, pathogen-associated molecular patterns; TLR, Toll-like receptor; NF-kB, nuclear factor kappa B; ICAM-1, intercellular adhesion molecule 1; VCAM-1, vascular cell adhesion molecule 1; EC, endothelial cell; ROS, reactive oxidative species; TF, tissue factor; TM, thrombomodulin; TFPI, tissue factor pathway inhibitor; vWF, von Willebrand factor. (Created in BioRender. Huang, C. (2025) https://BioRender.com/3370ji3 accessed on 17 June 2025)

Candidate Homo sapiens genes, from OCR of the figure and alias matching: ICAM1, VCAM1, TFPI, VWF
